# pappalysin
Organism: Homo sapiens
Source: HGNC, functional category of intercellular communication
Parent category: extracellular peptidase

Members (2):
- PAPPA, PAPPA2